alpha-D-Glc-(1->3)-[alpha-D-Gal-(1->6)]-alpha-D-Glc-(1->3)-[L-alpha-D-Hep-(1->7)]-4-O-PO3(2-)-L-alpha-D-Hep-(1->3)-4-O-PO3(2-)-L-alpha-D-Hep-(1->5)-[alpha-Kdo-(2->4)]-alpha-Kdo-(2->6)-lipid A + UDP-alpha-D-glucose = alpha-D-Glc-(1->2)-alpha-D-Glc-(1->3)-[alpha-D-Gal-(1->6)]-alpha-D-Glc-(1->3)-[L-alpha-D-Hep-(1->7)]-4-O-PO3(2-)-L-alpha-D-Hep-(1->3)-4-O-PO3(2-)-L-alpha-D-Hep-(1->5)-[alpha-Kdo-(2->4)]-alpha-Kdo-(2->6)-lipid A + UDP + H(+)
Rhea reaction RHEA:30015

Left side:
- alpha-D-Glc-(1->3)-[alpha-D-Gal-(1->6)]-alpha-D-Glc-(1->3)-[L-alpha-D-Hep-(1->7)]-4-O-PO3(2-)-L-alpha-D-Hep-(1->3)-4-O-PO3(2-)-L-alpha-D-Hep-(1->5)-[alpha-Kdo-(2->4)]-alpha-Kdo-(2->6)-lipid A [galactosyl-(glucosyl)2-(heptosyl)3-(KDO)2-lipid A-bisphosphate(10−)]: CHEBI:62002; formula C149H260N2O78P4, charge -10; SMILES CCCCCCCCCCCCCC(=O)O[C@H](CCCCCCCCCCC)CC(=O)O[C@@H]1[C@@H](NC(=O)C[C@@H](CCCCCCCCCCC)OC(=O)CCCCCCCCCCC)[C@H](OC[C@H]2O[C@H](OP(=O)([O-])[O-])[C@H](NC(=O)C[C@H](O)CCCCCCCCCCC)[C@@H](OC(=O)C[C@H](O)CCCCCCCCCCC)[C@@H]2O)O[C@H](CO[C@]2(C(=O)[O-])C[C@@H](O[C@]3(C(=O)[O-])C[C@@H](O)[C@@H](O)[C@@H]([C@H](O)CO)O3)[C@@H](O[C@H]3O[C@H]([C@@H](O)CO)[C@@H](OP(=O)([O-])[O-])[C@H](O[C@H]4O[C@H]([C@@H](O)CO[C@H]5O[C@H]([C@@H](O)CO)[C@@H](O)[C@H](O)[C@@H]5O)[C@@H](OP(=O)([O-])[O-])[C@H](O[C@H]5O[C@H](CO[C@H]6O[C@H](CO)[C@H](O)[C@H](O)[C@H]6O)[C@@H](O)[C@H](O[C@H]6O[C@H](CO)[C@@H](O)[C@H](O)[C@H]6O)[C@H]5O)[C@@H]4O)[C@@H]3O)[C@@H]([C@H](O)CO)O2)[C@H]1OP(=O)([O-])[O-]
- UDP-alpha-D-glucose [UDP-α-D-glucose(2−)]: CHEBI:58885; formula C15H22N2O17P2, charge -2; SMILES O=c1ccn([C@@H]2O[C@H](COP(=O)([O-])OP(=O)([O-])O[C@H]3O[C@H](CO)[C@@H](O)[C@H](O)[C@H]3O)[C@@H](O)[C@H]2O)c(=O)[nH]1
Right side:
- alpha-D-Glc-(1->2)-alpha-D-Glc-(1->3)-[alpha-D-Gal-(1->6)]-alpha-D-Glc-(1->3)-[L-alpha-D-Hep-(1->7)]-4-O-PO3(2-)-L-alpha-D-Hep-(1->3)-4-O-PO3(2-)-L-alpha-D-Hep-(1->5)-[alpha-Kdo-(2->4)]-alpha-Kdo-(2->6)-lipid A [galactosyl-(glucosyl)3-(heptosyl)3-(KDO)2-lipid A-bisphosphate(10−)]: CHEBI:62003; formula C155H270N2O83P4, charge -10; SMILES CCCCCCCCCCCCCC(=O)O[C@H](CCCCCCCCCCC)CC(=O)O[C@@H]1[C@@H](NC(=O)C[C@@H](CCCCCCCCCCC)OC(=O)CCCCCCCCCCC)[C@H](OC[C@H]2O[C@H](OP(=O)([O-])[O-])[C@H](NC(=O)C[C@H](O)CCCCCCCCCCC)[C@@H](OC(=O)C[C@H](O)CCCCCCCCCCC)[C@@H]2O)O[C@H](CO[C@]2(C(=O)[O-])C[C@@H](O[C@]3(C(=O)[O-])C[C@@H](O)[C@@H](O)[C@@H]([C@H](O)CO)O3)[C@@H](O[C@H]3O[C@H]([C@@H](O)CO)[C@@H](OP(=O)([O-])[O-])[C@H](O[C@H]4O[C@H]([C@@H](O)COC5O[C@H]([C@@H](O)CO)[C@@H](O)[C@H](O)[C@@H]5O)[C@@H](OP(=O)([O-])[O-])[C@H](OC5O[C@H](COC6O[C@H](CO)[C@H](O)[C@H](O)[C@H]6O)[C@@H](O)[C@H](OC6O[C@H](CO)[C@@H](O)[C@H](O)[C@H]6OC6O[C@H](CO)[C@@H](O)[C@H](O)[C@H]6O)[C@H]5O)[C@@H]4O)[C@@H]3O)[C@@H]([C@H](O)CO)O2)[C@H]1OP(=O)([O-])[O-]
- UDP [UDP(3−)]: CHEBI:58223; formula C9H11N2O12P2, charge -3; SMILES O=c1ccn([C@@H]2O[C@H](COP(=O)([O-])OP(=O)([O-])[O-])[C@@H](O)[C@H]2O)c(=O)[nH]1
- H(+) [hydron]: CHEBI:15378; formula H, charge 1; SMILES [H+]
Reaction SMILES (left to right): [H][C@]1([C@H](O)CO)O[C@@](O[C@@H]2C[C@](OC[C@H]3O[C@@H](OC[C@H]4O[C@H](OP(=O)([O-])[O-])[C@H](NC(=O)C[C@H](O)CCCCCCCCCCC)[C@@H](OC(=O)C[C@H](O)CCCCCCCCCCC)[C@@H]4O)[C@H](NC(=O)C[C@@H](CCCCCCCCCCC)OC(=O)CCCCCCCCCCC)[C@@H](OC(=O)C[C@@H](CCCCCCCCCCC)OC(=O)CCCCCCCCCCCCC)[C@@H]3OP(=O)([O-])[O-])(C(=O)[O-])O[C@]([H])([C@H](O)CO)[C@@H]2O[C@H]2O[C@H]([C@@H](O)CO)[C@@H](OP(=O)([O-])[O-])[C@H](O[C@H]3O[C@H]([C@@H](O)CO[C@H]4O[C@H]([C@@H](O)CO)[C@@H](O)[C@H](O)[C@@H]4O)[C@@H](OP(=O)([O-])[O-])[C@H](O[C@H]4O[C@H](CO[C@H]5O[C@H](CO)[C@H](O)[C@H](O)[C@H]5O)[C@@H](O)[C@H](O[C@H]5O[C@H](CO)[C@@H](O)[C@H](O)[C@H]5O)[C@H]4O)[C@@H]3O)[C@@H]2O)(C(=O)[O-])C[C@@H](O)[C@H]1O.O=C1C=CN([C@@H]2O[C@H](COP(=O)([O-])OP(=O)([O-])O[C@H]3O[C@H](CO)[C@@H](O)[C@H](O)[C@H]3O)[C@@H](O)[C@H]2O)C(=O)N1>>[H][C@]1([C@H](O)CO)O[C@@](O[C@@H]2C[C@](OC[C@H]3O[C@@H](OC[C@H]4O[C@H](OP(=O)([O-])[O-])[C@H](NC(=O)C[C@H](O)CCCCCCCCCCC)[C@@H](OC(=O)C[C@H](O)CCCCCCCCCCC)[C@@H]4O)[C@H](NC(=O)C[C@@H](CCCCCCCCCCC)OC(=O)CCCCCCCCCCC)[C@@H](OC(=O)C[C@@H](CCCCCCCCCCC)OC(=O)CCCCCCCCCCCCC)[C@@H]3OP(=O)([O-])[O-])(C(=O)[O-])O[C@]([H])([C@H](O)CO)[C@@H]2O[C@H]2O[C@H]([C@@H](O)CO)[C@@H](OP(=O)([O-])[O-])[C@H](O[C@H]3O[C@H]([C@@H](O)COC4O[C@H]([C@@H](O)CO)[C@@H](O)[C@H](O)[C@@H]4O)[C@@H](OP(=O)([O-])[O-])[C@H](OC4O[C@H](COC5O[C@H](CO)[C@H](O)[C@H](O)[C@H]5O)[C@@H](O)[C@H](OC5O[C@H](CO)[C@@H](O)[C@H](O)[C@H]5OC5O[C@H](CO)[C@@H](O)[C@H](O)[C@H]5O)[C@H]4O)[C@@H]3O)[C@@H]2O)(C(=O)[O-])C[C@@H](O)[C@H]1O.O=C1C=CN([C@@H]2O[C@H](COP(=O)([O-])OP(=O)([O-])[O-])[C@@H](O)[C@H]2O)C(=O)N1.[H+]
Status: approved, chemically balanced.
Gene Ontology function: GO:0008919 lipopolysaccharide glucosyltransferase I activity
Cross-references: EcoCyc RXN0-5126; MetaCyc RXN0-5126

Enzymes curated in Swiss-Prot (1 proteins, 1 organisms):
- Escherichia coli (strain K12): waaJ, Lipopolysaccharide 1,2-glucosyltransferase (P27129; experimental; PMID:10234827)
